Fibroblast Activation and Myocardial Fibrosis: Lessons Learned from FB-Specific Conditional Mouse Models
Mechanisms of Fibroblast Activation and Myocardial Fibrosis: Lessons Learned from FB-Specific Conditional Mouse Models. Prachi Umbarkar, et al. Cells. 2021 Sep;10(9):2412. PMC8471002, F1

Co-operation of canonical Wnt/β-Catenin and TGF-β1-SMAD3 signaling in fibrosis. In the canonical TGF-β1-SMAD3 pathway, the binding of ligands (TGF-β) to TGF-βR leads to the phosphorylation of R-SMADs (SMAD2 and SMAD-3). Phosphorylated R-SMADs promote the association with Co-SMAD (SMAD4), resulting in nuclear translocation to mediate the pro-fibrotic gene program. The sketch shows the critical crosstalk between the canonical TGF-β1 pathway and the Wnt/β-catenin signaling. Wnt/β-catenin signaling has a dual role in pro-fibrotic signaling: (I) the direct effect of nuclear β-catenin on pro-fibrotic gene program and (II) an indirect effect through the modulation of the TGF-β1 pathway. APC = Adenomatous Polyposis Coli; β-TrCP = β-transducin repeat-containing protein CK1; Col = Collagen; Dvl = Disheveled; FSP1 = Fibroblast-specific protein 1; GSK-3 = Glycogen synthase kinase 3; MMP = Matrix metalloproteinases; PAI-1 = Plasminogen activator inhibitor-1; Smad = Contraction of Sma and Mad (Mothers against decapentaplegic); TGF-β1 = Transforming growth factor beta 1; TIMP = Tissue inhibitors of MMPs.

Text mining of the figure suggests these Homo sapiens genes: APC, CTNNB1, SMAD6, SMAD4, SMAD2, SMAD3, SMAD7
Text mining of the figure suggests these Mus musculus genes: Apc, Ctnnb1, Mmp14, Smad6, Smad4, Smad2, Smad3, Smad7
